Equation: 5alpha,6beta,17alpha,27-tetrahydroxywithanolide + UDP-alpha-D-glucose = 5alpha,6beta,17alpha-trihydroxywithanolide 27-O-beta-D-glucoside + UDP + H(+)
Left side:
- 5alpha,6beta,17alpha,27-tetrahydroxywithanolide [5α,6β,17α,27-tetrahydroxywithanolide]: CHEBI:193035; formula C28H40O7, charge 0; SMILES CC1=C(CO)C(=O)O[C@@H]([C@@H](C)[C@@]2(O)CC[C@H]3[C@@H]4C[C@@H](O)[C@@]5(O)CC=CC(=O)[C@]5(C)[C@H]4CC[C@@]32C)C1
- UDP-alpha-D-glucose [UDP-α-D-glucose(2−)]: CHEBI:58885; formula C15H22N2O17P2, charge -2; SMILES O=c1ccn([C@@H]2O[C@H](COP(=O)([O-])OP(=O)([O-])O[C@H]3O[C@H](CO)[C@@H](O)[C@H](O)[C@H]3O)[C@@H](O)[C@H]2O)c(=O)[nH]1
Right side:
- 5alpha,6beta,17alpha-trihydroxywithanolide 27-O-beta-D-glucoside [5α,6β,17α-trihydroxywithanolide 27-O-β-D-glucoside]: CHEBI:193036; formula C34H50O12, charge 0; SMILES CC1=C(CO[C@@H]2O[C@H](CO)[C@@H](O)[C@H](O)[C@H]2O)C(=O)O[C@@H]([C@@H](C)[C@@]2(O)CC[C@H]3[C@@H]4C[C@@H](O)[C@@]5(O)CC=CC(=O)[C@]5(C)[C@H]4CC[C@@]32C)C1
- UDP [UDP(3−)]: CHEBI:58223; formula C9H11N2O12P2, charge -3; SMILES O=c1ccn([C@@H]2O[C@H](COP(=O)([O-])OP(=O)([O-])[O-])[C@@H](O)[C@H]2O)c(=O)[nH]1
- H(+) [hydron]: CHEBI:15378; formula H, charge 1; SMILES [H+]
Reaction SMILES (left to right): [H][C@@]12C[C@@H](O)[C@@]3(O)CC=CC(=O)[C@]3(C)[C@@]1([H])CC[C@@]1(C)[C@@]2([H])CC[C@]1(O)[C@H](C)[C@@]1([H])CC(C)=C(CO)C(=O)O1.O=C1C=CN([C@@H]2O[C@H](COP(=O)([O-])OP(=O)([O-])O[C@H]3O[C@H](CO)[C@@H](O)[C@H](O)[C@H]3O)[C@@H](O)[C@H]2O)C(=O)N1>>[H][C@@]12C[C@@H](O)[C@@]3(O)CC=CC(=O)[C@]3(C)[C@@]1([H])CC[C@@]1(C)[C@@]2([H])CC[C@]1(O)[C@H](C)[C@@]1([H])CC(C)=C(CO[C@@H]2O[C@H](CO)[C@@H](O)[C@H](O)[C@H]2O)C(=O)O1.O=C1C=CN([C@@H]2O[C@H](COP(=O)([O-])OP(=O)([O-])[O-])[C@@H](O)[C@H]2O)C(=O)N1.[H+]
Status: approved, chemically balanced.
Specific form of: a 27-hydroxysterol + UDP-alpha-D-glucose = a sterol 27-beta-D-glucoside + UDP + H(+) (RHEA:73843)

Literature: PMID:17704015

Enzyme classification: EC 2.4.1.385, sterol 27-beta-glucosyltransferase
Rhea entry RHEA:73855.
